Molecular Biomarkers of Malignant Transformation in Head and Neck Dysplasia
Molecular Biomarkers of Malignant Transformation in Head and Neck Dysplasia. Kushi Ranganath, et al. Cancers (Basel). 2022 Nov;14(22):5581. PMC9688631, F3

p53 tumor suppressor pathway. p53 acts on the G1/S checkpoint of the cell cycle to mediate cell cycle arrest via activation of CDK inhibitors. Arrows represent alterations in head and neck dysplasia. Adapted from “G1/S Checkpoint” and “The p53-Mediated Response,” by BioRender.com (2022) (https://app.biorender.com/biorender-templates (accessed on 10 August 2022)).

Possible Homo sapiens genes, matched automatically to the figure's text: CDK4, CDK6, MDM2, CDK2, ATM, ATR
